enviPath rule 2- or 3-Hydroxypyridine + 2- or 3-Carboxypyridine > 2,5-Dihydroxypyridine: [#8:8]([H])-[c:5]1[c:4]([H])[c:3]([H])[c:1]([H])[c:7]([H])[n:6]1>>[#8]([H])-[c:1]1[c:3]([H])[c:4]([H])[c:5](-[#8:8]([H]))[n:6][c:7]([H])1

[#8:8]([H])-[c:5]1[c:4]([H])[c:3]([H])[c:1]([H])[c:7]([H])[n:6]1
[#8]([H])-[c:1]1[c:3]([H])[c:4]([H])[c:5](-[#8:8]([H]))[n:6][c:7]([H])1